# MalH regulon

Organism: Escherichia coli K-12 MG1655
Source: RegulonDB 14.5
Regulator type: small RNA
Targets: 1 genes (0 activated, 1 repressed, 0 both)
Sequences: binding site in capitals, flanks in lower case

Regulated transcription units and genes:
- ompC: ompC, outer membrane porin C
    repressor, site taatcagtatGCAGTGGCATAAAAAAGCAAATAAaggcatataa at -37.5 from the first gene; weak evidence (inferred from expression pattern; inferred from mutant phenotype). PMID 33043783

Encoded by: malH
Also called: MalH
